Regulated entity: YBX2
Type: protein
Organism: Homo sapiens
Identifier: Q9Y2T7
Protein name: Y-box-binding protein 2

Curated causal relations that act on it:
- AKT2 (RAC-beta serine/threonine-protein kinase) stabilizes YBX2 by phosphorylation at Ser137 (NPRKFLRsVGDGETV).
  Evidence (PMID 37860762; Mus musculus, BTO:0006430): In this context, YBX2 is a dual substrate for both AMPK and Akt2. The phosphorylation at Thr115 by AMPK or at Ser137 by Akt2 facilitates YBX2 accumulation in brown adipocytes by decreasing ubiquitination-mediated degradation.
- AMPK (complex: PRKAB2, PRKAG1, PRKAA2, PRKAA1, PRKAG3, PRKAG2, PRKAB1) stabilizes YBX2 by phosphorylation at Thr115 (GFINRNDtKEDVFVH).
  Evidence (PMID 37860762; Mus musculus, BTO:0006430): In this context, YBX2 is a dual substrate for both AMPK and Akt2. The phosphorylation at Thr115 by AMPK or at Ser137 by Akt2 facilitates YBX2 accumulation in brown adipocytes by decreasing ubiquitination-mediated degradation.